Ligand: NE 52-QQ57
Type: synthetic organic

Targets:
1. GPR4 [Gpr4] (antagonist; pIC50 5.7; rat; PMID 28445047)
2. GPR4 [GPR4] (antagonist; pIC50 7.2; human; PMID 28445047)